A compound

[Properties]
- Formula: C15H10O2
- Exact mass: 222.0681
- Mol weight: 222.24

[Reactions]
- Flavanone + 2-Oxoglutarate + Oxygen <=> this compound + Succinate + CO2 + H2O (R07367, EC 1.14.20.5)
- Flavanone + [Reduced NADPH---hemoprotein reductase] + Oxygen <=> this compound + [Oxidized NADPH---hemoprotein reductase] + 2 H2O (R12276, EC 1.14.19.76)

[Classification]
- Phytochemical compounds > Flavonoids > Flavonoids > Flavones

Name of this compound: Flavone
KEGG compound C15608

[Comment]
- Generic compound in reaction hierarchy
- Flavone (non-generic)

[Cross-references]
- PubChem: 17396599
- ChEBI: 42491
- PDB-CCD: FLN[PDBj]
- J-GLOBAL: J53.111A
